Target: SLC25A23
Organism: Homo sapiens
Identifier: Q9BV35
Protein name: Mitochondrial adenyl nucleotide antiporter SLC25A23

Regulation collected from pathway and interaction resources:
1. hsa-miR-373-3p targets the mRNA of SLC25A23 [miRecords; PMID 15685193]

Intercellular roles and location: intracellular, receptor, transmembrane